Organism: Homo sapiens

Ligands in cell-cell communication lists:
- WNT1 (Proto-oncogene Wnt-1): listed by CellPhoneDB v5; Signaling by WNT; ligand-receptor; PMID 24532711
- WNT11 (Protein Wnt-11): listed by CellPhoneDB v5; Signaling by WNT; ligand-receptor; PMID 24532711
- WNT16 (Protein Wnt-16): listed by CellPhoneDB v5; Signaling by WNT; ligand-receptor; PMID 24532711
- WNT2 (Protein Wnt-2): listed by CellPhoneDB v5; Signaling by WNT; ligand-receptor; PMID 24032637
- WNT2B (Protein Wnt-2b): listed by CellPhoneDB v5; Signaling by WNT; ligand-receptor; PMID 24532711
- WNT3 (Proto-oncogene Wnt-3): listed by CellPhoneDB v5; Signaling by WNT; ligand-receptor; PMID 24532711
- WNT3A (Protein Wnt-3a): listed by CellPhoneDB v5; Signaling by WNT; ligand-receptor; PMID 24532711
- WNT4 (Protein Wnt-4): listed by CellPhoneDB v5; Signaling by WNT; ligand-receptor; PMID 24532711
- WNT5A (Protein Wnt-5a): listed by CellPhoneDB v5; Signaling by WNT; ligand-receptor; PMID 24032637
- WNT5B (Protein Wnt-5b): listed by CellPhoneDB v5; Signaling by WNT; ligand-receptor; PMID 24532711
- WNT6 (Protein Wnt-6): listed by CellPhoneDB v5; Signaling by WNT; ligand-receptor; PMID 24532711
- WNT7A (Protein Wnt-7a): listed by CellPhoneDB v5; Signaling by WNT; ligand-receptor; PMID 24532711
- WNT7B (Protein Wnt-7b): listed by CellPhoneDB v5; Signaling by WNT; ligand-receptor; PMID 24532711
- WNT8A (Protein Wnt-8a): listed by CellPhoneDB v5; Signaling by WNT; ligand-receptor; PMID 24532711
- WNT8B (Protein Wnt-8b): listed by CellPhoneDB v5; Signaling by WNT; ligand-receptor; PMID 24532711
- WNT9A (Protein Wnt-9a): listed by CellPhoneDB v5; Signaling by WNT; ligand-receptor; PMID 24532711
- WNT9B (Protein Wnt-9b): listed by CellPhoneDB v5; Signaling by WNT; ligand-receptor; PMID 24532711

Receptor: LRP6+FZD3